Relations of Homo sapiens SNORA119 in Comparative Toxicogenomics Database, through Pathway Commons

SNORA119 is affected by Aflatoxin B2 alpha [PMID 30157460].